Organism: Streptococcus pneumoniae serotype 4 (strain ATCC BAA-334 / TIGR4)

Sub-pathway: S-adenosyl-L-methionine from L-methionine
Step 1 of 1: S-adenosylmethionine synthase, gene metK (SP_0762), UniProt Q97RN9, EC 2.5.1.6
  L-methionine + ATP + H2O = S-adenosyl-L-methionine + phosphate + diphosphate [RHEA:21080]
  Cofactors: Mg(2+), K(+)
  Location: Cytoplasm
  Evidence for the pathway: by sequence model

Pathway: S-adenosyl-L-methionine biosynthesis (amino-acid biosynthesis) in Streptococcus pneumoniae serotype 4 (strain ATCC BAA-334 / TIGR4).
